The mechanism of Salvia fruticosa-induced relaxation of rat isolated aorta
Salvia fruticosa Induces Vasorelaxation In Rat Isolated Thoracic Aorta: Role of the PI3K/Akt/eNOS/NO/cGMP Signaling Pathway. M. Akhtar Anwar, et al. Sci Rep. 2017;7:686. PMC5429649, F11

Schematic representation of the mechanism of Salvia fruticosa-induced relaxation of rat isolated aorta. The diagram displays the central role of nitric oxide, and its upstream activators and downstream effectors. Pharmacologic inhibitors are shown in red font color. Blue crosses reveal no involvement in the mechanism of SF-induced relaxation. The pathways for SF mechanism of action are drawn in black arrows.

Possible Homo sapiens genes, matched automatically to the figure's text: MT-CO2, MT-CO1, C2
